SLC16A3: pathway-derived functional interactions
Reactome functional interaction network. Organism: Homo sapiens.

SLC16A3 is functionally linked, without direction, to [same complex, shared input] BSG.